Schematic depicting the complex II assembly pathway showing known mitochondrial disease genes in red and assembly factors in italics
Blackout in the powerhouse: clinical phenotypes associated with defects in the assembly of OXPHOS complexes and the mitoribosome. Daniella H. Hock, et al. Biochem J. 2020 Nov 13;477(21):4085-4132. PMC7657662, F3

Heme b binds SDHC and SDHD. SDHA is flavinated (FAD) in the presence of SDHAF2. SDHB receives iron–sulfur (Fe–S) clusters through the assistance of SDHAF1 and SDHAF3 and binds SDHA to finalise the assembly of the complex. IMS, intermembrane space; IMM, inner mitochondrial membrane; Matrix, mitochondrial matrix.

Candidate Homo sapiens genes, from OCR of the figure and alias matching: SDHAF1, FES, SDHAF2, SDHAF4, SDHAF3, SDHB, SDHA, SDHC, SDHD
